Curated chemical-gene interactions, Comparative Toxicogenomics Database
Organism: Musca domestica

Interactions in context:
- ALPHA-EST7 gene mutant form results in decreased susceptibility to the compound (PMID 15174280)

Compound: Diazinon (MeSH D003976)
